A KEGG ortholog group

[Functional classification]
KEGG Orthology (KO) > Brite Hierarchies > Protein families: metabolism > Peptidases and inhibitors
Peptidases and inhibitors > Cysteine peptidases > Family C2: calpain family

Name of this ortholog: calpain-6
KEGG ortholog K08575
Symbol: CAPN6
EC: 3.4.22.-

[Genes in model organisms]
Homo sapiens (human): CAPN6
Mus musculus (house mouse): Capn6
Rattus norvegicus (rat): Capn6

[Cross-references]
GO: 0004198

[References]
Dear N et al. A new subfamily of vertebrate calpains lacking a calmodulin-like domain: implications for calpain regulation and evolution. Genomics 45:175-84 (1997) PMID:9339374
